ispA, geranyltranstransferase (Escherichia coli K-12)
=====================================================

Lipid-related gene in the LIPID MAPS Proteome Database (LMP007580). Gene ID 945064. UniProt P22939.

Synonyms: ECK0415; JW0411
Summary: Farnesyl diphosphate synthase can utilize both dimethylallyl and geranyl diphosphates as substrates, generating geranyl and farnesyl diphosphate, respectively. [More information is available at EcoCyc: EG10508].
Catalytic Activity: Geranyl diphosphate + isopentenyl diphosphate = diphosphate + (2E,6E)-farnesyl diphosphate.
Cofactor: Name=Mg(2+); Xref=ChEBI:CHEBI:18420; Evidence={ECO:0000269 PubMed:14672944}; Note=Binds 3 Mg(2+) ions per subunit. {ECO:0000269 PubMed:14672944};
Similarity: Belongs to the FPP/GGPP synthase family. {ECO:0000305}.
Subcellular Location: Cytoplasm.
KEGG pathways: Biosynthesis of secondary metabolites; C10-C20 isoprenoid biosynthesis, bacteria; Metabolic pathways; Terpenoid backbone biosynthesis
BioCyc pathways: bisabolene biosynthesis; geranyl diphosphate biosynthesis; polyisoprenoid biosynthesis (E. coli); superpathway of geranylgeranyl diphosphate biosynthesis II (via MEP); taxadiene biosynthesis (engineered); trans, trans-farnesyl diphosphate biosynthesis
GO function: dimethylallyltranstransferase activity (IDA); geranyltranstransferase activity (IDA); metal ion binding (IEA)
GO process: farnesyl diphosphate biosynthetic process (IMP); geranyl diphosphate biosynthetic process (IMP)
GO component: cytoplasm (IEA)
Domains: Isoprenoid synthase domain; Polyprenyl synthetase; Polyprenyl synthetase-related